DNA methyltransferase inhibition leading to population decline (3)
Adverse outcome pathway 338, AOP-Wiki. Short name: DNMT inhibtion leading to population decline (3)

Events in order:
1. Molecular initiating event: Increase, DNA methyltransferase inhibition [molecular level]
2. Key event: Increase, DNA double-strand breaks [molecular level]
3. Key event: Increase, Caspase transcription [molecular level]
4. Key event: Increase, Oocyte apoptosis [cellular level]
5. Key event: Decrease, Oogenesis [organ level]
6. Adverse outcome: Decrease, Fecundity [individual level]
7. Adverse outcome: Decrease, Population growth rate [population level]

Causal links:
- Increase, DNA methyltransferase inhibition -> Increase, DNA double-strand breaks (adjacent, evidence high, quantitative understanding low)
- Increase, DNA double-strand breaks -> Increase, Caspase transcription (adjacent, evidence moderate, quantitative understanding low)
- Increase, Caspase transcription -> Increase, Oocyte apoptosis (adjacent, evidence moderate, quantitative understanding low)
- Increase, Oocyte apoptosis -> Decrease, Oogenesis (adjacent, evidence moderate, quantitative understanding low)
- Decrease, Oogenesis -> Decrease, Fecundity (adjacent, evidence moderate, quantitative understanding low)
- Decrease, Fecundity -> Decrease, Population growth rate (adjacent, evidence moderate, quantitative understanding low)

Prototypical stressors: 5-Azacytidine (CAS 320-67-2)

Regulatory relevance (Decrease, Population growth rate):
Maintenance of sustainable fish and wildlife populations (i.e., adequate to ensure long-term delivery of valued ecosystem services) is a widely accepted regulatory goal upon which risk assessments and risk management decisions are based.